Relations of Homo sapiens MFSD14B in Comparative Toxicogenomics Database, through Pathway Commons

MFSD14B is affected by Arsenic [PMID 25304211]; Lactic Acid [PMID 30851411]; N(alpha)-methyl-L-tryptophan [PMID 31054353]; Resveratrol [PMID 23557933]; Vitamin E [PMID 19244175]; all-trans-retinoic acid [PMID 33167477]; beryllium sulfate [PMID 35679967]; diuron [PMID 35967413]; nickel atom [PMID 23195993]; valproic acid [PMID 23179753, 29154799].